IGHMBP2
Organism: Homo sapiens
Identifier: P38935
Protein name: DNA-binding protein SMUBP-2

Regulation collected from pathway and interaction resources:
1. ATM (Serine-protein kinase ATM) acts on IGHMBP2 [SPIKE; PMID 17525332]
2. Small molecules without a cited paper, each acts on IGHMBP2: 126941, 2723601, 30323, 31703, 5978, 6253, 667490 [CancerDrugsDB]
3. Binding partners, no direction known: NAA38 [HPRD, SPIKE; PMID 15231747, 17145710]

Intercellular roles and location: intracellular